Olig2 (oligodendrocyte transcription factor 2)
Mus musculus, TRRUST v2

Content: regulatory links found by sentence-based text mining and checked by hand

Activated targets (1):
- Pdgfra (platelet derived growth factor receptor, alpha polypeptide): PMID 17442807

Repressed targets (1):
- Gfap (glial fibrillary acidic protein): PMID 14576772

Targets, direction not stated (1):
- Sox10 (SRY (sex determining region Y)-box 10): PMID 20959288
